Myocardial Infarction
Key event 1934, AOP-Wiki

Level of organisation: Organ

Part of:
- SARS-CoV-2 spike protein binding to ACE2 receptors expressed on pericytes leads to endothelial cell dysfunction, microvascular injury and myocardial infarction. (AOP 426, as adverse outcome)